Organism: Aliarcobacter butzleri (strain RM4018) (Arcobacter butzleri)

Sub-pathway: pyruvate from D-glyceraldehyde 3-phosphate
Step 2 of 5: Phosphoglycerate kinase, gene pgk (Abu_2133), UniProt A8EWM4, EC 2.7.2.3
  (2R)-3-phosphoglycerate + ATP = (2R)-3-phospho-glyceroyl phosphate + ADP [RHEA:14801]
  Location: Cytoplasm
  Evidence for the pathway: by sequence model
Step 3 of 5: 2,3-bisphosphoglycerate-independent phosphoglycerate mutase, gene gpmI (Abu_1900), UniProt A8EW05, EC 5.4.2.12
  (2R)-2-phosphoglycerate = (2R)-3-phosphoglycerate [RHEA:15901]
  Cofactors: Mn(2+)
  Evidence for the pathway: by sequence model
Step 4 of 5: Enolase, gene eno (Abu_2240), UniProt A8EWY0, EC 4.2.1.11
  (2R)-2-phosphoglycerate = phosphoenolpyruvate + H2O [RHEA:10164]
  Cofactors: Mg(2+)
  Location: Cytoplasm. Secreted. Cell surface
  Evidence for the pathway: by sequence model

Pathway: glycolysis (carbohydrate degradation) in Aliarcobacter butzleri (strain RM4018) (Arcobacter butzleri).
